Organism: Desulfovibrionales
Source: RegPrecise 3
Regulator type: RNA regulatory element
Genomes: Desulfovibrio vulgaris Hildenborough (1 genes); Desulfovibrio vulgaris str. Miyazaki F (1 genes); Desulfovibrio piger ATCC 29098 (1 genes); Desulfovibrio desulfuricans subsp. desulfuricans str. ATCC 27774 (1 genes); Desulfomicrobium baculatum DSM 4028 (2 genes); Desulfovibrio magneticus RS-1 (1 genes)

Regulated gene orthologs, most conserved first:
- COG0530 (Sodium/calcium exchanger family protein, COG0530): 5 of 6 genomes (DVU2617, DvMF_1109, DESPIG_02522, Ddes_0594, DMR_44260)
- htpX (Protease HtpX homolog): 1 of 6 genomes (Dbac_1612)
- ykoY (Membrane protein TerC, possibly involved in tellurium resistance): 1 of 6 genomes (Dbac_1946)

Regulog: yybP-ykoY - Desulfovibrionales
Regulator family: RF00080
